MNXR156256: CDP-ethanolamine: diacylglycerol ethanolamine phosphotransferase (18:1(9Z)/20:5(5Z,8Z,11Z,14Z,17Z))

Reaction: 1,2-Diacyl-sn-glycerol(18:1(9Z)/20:5(5Z,8Z,11Z,14Z,17Z)) (MNXM1091549) + CDP-ethanolamine (MNXM1103456) = Phosphatidylethanolamine(18:1(9Z)/20:5(5Z,8Z,11Z,14Z,17Z)) (MNXM1093883) + CMP (MNXM1103302)
Not balanced or not checked.
Compounds:
- 1,2-Diacyl-sn-glycerol(18:1(9Z)/20:5(5Z,8Z,11Z,14Z,17Z)) (MNXM1091549; biggM:12dgr1819Z205n3)
- CDP-ethanolamine (MNXM1103456; chebi:57876), C11H19N4O11P2, charge -1, SMILES NC1=NC(=O)N([C@@H]2O[C@H](COP(=O)([O-])OP(=O)([O-])OCC[NH3+])[C@@H](O)[C@H]2O)C=C1
- Phosphatidylethanolamine(18:1(9Z)/20:5(5Z,8Z,11Z,14Z,17Z)) (MNXM1093883; biggM:pe1819Z205n3)
- CMP (MNXM1103302; chebi:60377), C9H12N3O8P, charge -2, SMILES NC1=NC(=O)N([C@@H]2O[C@H](COP(=O)([O-])[O-])[C@@H](O)[C@H]2O)C=C1

The same reaction in each source database:
- BiGG ETHAPT_OLE_EPA_c (CDP-ethanolamine: diacylglycerol ethanolamine phosphotransferase (18:1(9Z)/20:5(5Z,8Z,11Z,14Z,17Z))): CMP C9H12N3O8P + H+ + Phosphatidylethanolamine(18:1(9Z)/20:5(5Z,8Z,11Z,14Z,17Z)) = CDPethanolamine C11H19N4O11P2 + 1,2-Diacyl-sn-glycerol(18:1(9Z)/20:5(5Z,8Z,11Z,14Z,17Z))
